Reactions with no subsystem in Acinetobacter baumannii ATCC 19606 = CIP 70.34 = JCM 6841 (part 5 of 9)
Subsystem of Curated model of A. baumannii ATCC 19606 (BioModels MODEL2406250005), a genome-scale metabolic model of Acinetobacter baumannii ATCC 19606 = CIP 70.34 = JCM 6841. It holds 1203 reactions and 804 genes.

- NAD + (S)-3-Hydroxybutyryl-CoA <=> NADH + H+ + Acetoacetyl-CoA in the cytosol_0. (S)-3-Hydroxybutanoyl-CoA:NAD+ oxidoreductase (EC 1.1.1.211, 1.1.1.35), encoded by (HMPREF0010_01929 or HMPREF0010_01025 or HMPREF0010_02769 or HMPREF0010_01161) and HMPREF0010_02769.
- NADP + (S)-3-Hydroxybutyryl-CoA <=> NADPH + H+ + Acetoacetyl-CoA in the cytosol_0. (S)-3-Hydroxybutanoyl-CoA:NADP+ oxidoreductase (EC 1.1.1.157), encoded by HMPREF0010_01025.
- NAD + CoA + ACTN <=> NADH + Acetyl-CoA + H+ + Acetaldehyde in the cytosol_0. Acetoin dehydrogenase (EC 2.3.1.190), encoded by HMPREF0010_00675 and HMPREF0010_00676 and HMPREF0010_00677 and HMPREF0010_00678.
- Acetyl-CoA + Octanoyl-CoA <=> CoA + 3-Oxodecanoyl-CoA in the cytosol_0. Octanoyl-CoA:acetyl-CoA C-acyltransferase (EC 2.3.1.16), encoded by HMPREF0010_01930 or HMPREF0010_02770 or HMPREF0010_02780 or HMPREF0010_00646 or HMPREF0010_00287.
- NAD + (S)-Hydroxydecanoyl-CoA <=> NADH + H+ + 3-Oxodecanoyl-CoA in the cytosol_0. (S)-Hydroxydecanoyl-CoA:NAD+ oxidoreductase (EC 1.1.1.211, 1.1.1.35), encoded by (HMPREF0010_01929 or HMPREF0010_01025 or HMPREF0010_02769 or HMPREF0010_01161) and HMPREF0010_02769.
- Acetyl-CoA + D-Glucose <=> CoA + 6-Acetyl-D-glucose in the cytosol_0. D-glucose O-acetyltransferase (EC 2.3.1.79), encoded by HMPREF0010_01180.
- Acetyl-CoA + Maltose <=> CoA + Acetyl-maltose in the cytosol_0. maltose O-acetyltransferase (EC 2.3.1.79), encoded by HMPREF0010_01180.
- H2O + NAD + Acetaldehyde => NADH + Acetate + 2 H+ in the cytosol_0. Acetaldehyde:NAD+ oxidoreductase (EC 1.2.1.3, 1.2.1.5), encoded by HMPREF0010_0275909 or HMPREF0010_02252 or HMPREF0010_01051 or HMPREF0010_00239 or HMPREF0010_01491.
- NAD + Ethanol <=> NADH + H+ + Acetaldehyde in the cytosol_0. Ethanol:NAD+ oxidoreductase (EC 1.1.1.1, 1.1.1.71), encoded by HMPREF0010_00242 or HMPREF0010_00296 or HMPREF0010_02896 or HMPREF0010_03399 or HMPREF0010_00543 or HMPREF0010_00602.
- O2 + FMNH2 + Isethionate => H2O + FMN + Sulfite + Glycolaldehyde in the cytosol_0. FMNH2-dependent monooxygenase (EC 1.14.14.5), encoded by HMPREF0010_03360.
- O2 + FMNH2 + hexanesulfonate => H2O + FMN + Sulfite + hexanal in the cytosol_0. FMN-dependent monooxygenase (hexanesulfonate), encoded by HMPREF0010_03360.
- O2 + FMNH2 + methanesulfonate => H2O + FMN + Formaldehyde + Sulfite in the cytosol_0. FMNH2-dependent monooxygenase (methanesulfonate) (EC 1.14.14.34), encoded by HMPREF0010_03360.
- O2 + FMNH2 + ethanesulfonate => H2O + FMN + Acetaldehyde + Sulfite in the cytosol_0. FMNH2-dependent monooxygenase (ethanesulfonate), encoded by HMPREF0010_03360.
- O2 + FMNH2 + butanesulfonate => H2O + FMN + Sulfite + Butanal in the cytosol_0. FMNH2-dependent monooxygenase (butanesulfonate) (EC 1.14.14.5), encoded by HMPREF0010_03360.
- NADPH + H+ + Riboflavin => NADP + Reduced riboflavin in the cytosol_0. flavin reductase (EC 1.5.1.30, 1.5.1.41), encoded by HMPREF0010_00627.
- NADH + H+ + Riboflavin <=> NAD + Reduced riboflavin in the cytosol_0. flavin reductase (NAD) (EC 1.5.1.30, 1.5.1.41), encoded by HMPREF0010_00627.
- H2O + ribose-5-phosphate => Phosphate + H+ + D-Ribose in the cytosol_0. ribose 5-phosphate phosphatase, encoded by HMPREF0010_01208.
- L-Serine + CDP-1,2-ditetradec-7-enoylglycerol => CMP + H+ + phosphatidylserine ditetradec-7-enoyl in the cytosol_0. Phosphatidylserine syntase (n-C14:1) (EC 2.7.8.8), encoded by HMPREF0010_02688.
- 2 H+ + phosphatidylserine ditetradec-7-enoyl <=> CO2 + phosphatidylethanolamine ditetradec-7-enoyl in the cytosol_0. Phosphatidylserine decarboxylase (n-C14:1) (EC 4.1.1.65), encoded by HMPREF0010_03455.
- L-Serine + CDP-1,2-didodecanoylglycerol => CMP + H+ + phosphatidylserine didodecanoyl in the cytosol_0. Phosphatidylserine syntase (n-C12:0) (EC 2.7.8.8), encoded by HMPREF0010_02688.
- 2 H+ + phosphatidylserine didodecanoyl <=> CO2 + phosphatidylethanolamine didodecanoyl in the cytosol_0. Phosphatidylserine decarboxylase (n-C12:0) (EC 4.1.1.65), encoded by HMPREF0010_03455.
- L-Serine => NH3 + Pyruvate in the cytosol_0. L-serine ammonia-lyase (EC 4.2.1.13, 4.3.1.17, 4.3.1.19), encoded by HMPREF0010_01087 and HMPREF0010_01087.
- L-Serine + CDP-1,2-dioctadec-11-enoylglycerol => CMP + H+ + phosphatidylserine dioctadec-11-enoyl in the cytosol_0. Phosphatidylserine syntase (n-C18:1) (EC 2.7.8.8), encoded by HMPREF0010_02688.
- 2 H+ + phosphatidylserine dioctadec-11-enoyl <=> CO2 + phosphatidylethanolamine dioctadec-11-enoyl in the cytosol_0. Phosphatidylserine decarboxylase (n-C18:1) (EC 4.1.1.65), encoded by HMPREF0010_03455.
- L-Serine + CDP-1,2-dihexadec-9-enoylglycerol => CMP + H+ + phosphatidylserine dihexadec-9-enoyl in the cytosol_0. Phosphatidylserine syntase (n-C16:1) (EC 2.7.8.8), encoded by HMPREF0010_02688.
- 2 H+ + phosphatidylserine dihexadec-9-enoyl <=> CO2 + phosphatidylethanolamine dihexadec-9enoyl in the cytosol_0. Phosphatidylserine decarboxylase (n-C16:1) (EC 4.1.1.65), encoded by HMPREF0010_03455.
- NADP + L-Serine <=> NADPH + H+ + 2-Aminomalonate semialdehyde in the cytosol_0. L-serine dehydrogenase (EC 1.1.1.276), encoded by HMPREF0010_029428.
- NADP + D-Serine <=> NADPH + H+ + 2-Aminomalonate semialdehyde in the cytosol_0. D-serine dehydrogenase, encoded by HMPREF0010_029428.
- ATP + L-Serine + 2 H+ <=> PPi + L-seryl-AMP in the cytosol_0. (L-seryl)adenylate synthase, encoded by HMPREF0010_03220.
- L-Serine + CDP-diacylglycerol => CMP + phosphatidylserine (Ecoli) in the cytosol_0. phosphatidylserine synthase (EC 2.7.8.8), encoded by HMPREF0010_02688.
- phosphatidylserine (Ecoli) => CO2 + Phosphatidylethanolamine in the cytosol_0. Phosphatidylserine decarboxylase (EC 4.1.1.65), encoded by HMPREF0010_03455.
- Phosphatidylethanolamine => 0.281 Palmitate + 0.008 ocdca + 0.015 Decanoate + 0.048 ddca + L-1-Lysophosphatidylethanolamine + 0.003 Myristic acid + 0.192 hexadecenoate + 0.375 octadecenoate + 0.003 Pentadecylic acid + 0.017 heptadecanoate (n-C17:0) + 0.016 heptadecenoate (n-C17:1) + 0.041 2-hydroxydodecanoyl-[acyl-carrier protein] in the cytosol_0. Phospholipase, encoded by HMPREF0010_00411.
- H2O + 1-Acyl-sn-glycero-3-phosphoethanolamine hexadecanoyl <=> H+ + Palmitate + Glycerophosphoethanolamine in the cytosol_0. Lysophospholipase L1 (2-acylglycerophosphoethanolamine, n-C16:0) (periplasm) (EC 3.1.1.5), encoded by HMPREF0010_00301 or HMPREF0010_00020 or HMPREF0010_00241 or HMPREF0010_02333.
- H2O + 2-Acyl-sn-glycero-3-phosphoethanolamine (n-C16:0) <=> H+ + Palmitate + Glycerophosphoethanolamine in the cytosol_0. Lysophospholipase L2 (2-acylglycerophosphoethanolamine, n-C16:0) (EC 3.1.1.5), encoded by HMPREF0010_00301 or HMPREF0010_00020 or HMPREF0010_00241 or HMPREF0010_02333.
- H2O + 2-Acyl-sn-glycero-3-phosphoglycerol hexadecanoyl <=> H+ + Palmitate + Glycerophosphoglycerol in the cytosol_0. Lysophospholipase L2 (2-acylglycerophosphoglycerol, n-C16:0) (EC 3.1.1.5), encoded by HMPREF0010_00301 or HMPREF0010_00020 or HMPREF0010_00241 or HMPREF0010_02333.
- H2O + 1-Acyl-sn-glycero-3-phosphoglycerol hexadecanoyl <=> H+ + Palmitate + Glycerophosphoglycerol in the cytosol_0. Lysophospholipase L1 (2-acylglycerophosphoglycerol, n-C16:0) (periplasm) (EC 3.1.1.5), encoded by HMPREF0010_00301 or HMPREF0010_00020 or HMPREF0010_00241 or HMPREF0010_02333.
- H2O + 2-hexadecanoyl-sn-glycerol 3-phosphate <=> H+ + Glycerol-3-phosphate + Palmitate in the cytosol_0. Lysophospholipase L2 (2-acylglycerophosphotidate, n-C16:0) (EC 3.1.1.5), encoded by HMPREF0010_00301 or HMPREF0010_00020 or HMPREF0010_00241 or HMPREF0010_02333.
- H2O + 1-octadec-11-enoyl-sn-glycerol 3-phosphate <=> H+ + Glycerol-3-phosphate + octadecenoate in the cytosol_0. Lysophospholipase L1 (2-acylglycerophosphotidate, n-C18:1) (periplasm) (EC 3.1.1.5), encoded by HMPREF0010_00301 or HMPREF0010_00020 or HMPREF0010_00241 or HMPREF0010_02333.
- Glycerol-3-phosphate + CDP-1,2-ditetradec-7-enoylglycerol <=> CMP + Phosphatidylglycerophosphate ditetradec-7-enoyl in the cytosol_0. Phosphatidylglycerol synthase (n-C14:1) (EC 2.7.8.5), encoded by HMPREF0010_01923.
- H2O + Phosphatidylglycerophosphate ditetradec-7-enoyl => Phosphate + H+ + Phosphatidylglycerol ditetradec-7-enoyl in the cytosol_0. phosphatidylglycerol phosphate phosphatase (n-C14:1) (EC 3.1.3.27), encoded by HMPREF0010_03441.
- Glycerol-3-phosphate + Octadecenoyl-ACP => ACP + 1-octadec-11-enoyl-sn-glycerol 3-phosphate in the cytosol_0. glycerol-3-phosphate acyltransferase (C18:1) (EC 2.3.1.15), encoded by HMPREF0010_02616.
- Octadecenoyl-ACP + 1-octadec-11-enoyl-sn-glycerol 3-phosphate => ACP + 1,2-dioctadec-11-enoyl-sn-glycerol 3-phosphate in the cytosol_0. 1-octadec-7-enoyl-sn-glycerol 3-phosphate O-acyltransferase (n-C18:1) (EC 2.3.1.51), encoded by HMPREF0010_03707.
- CTP + 1,2-dioctadec-11-enoyl-sn-glycerol 3-phosphate <=> PPi + CDP-1,2-dioctadec-11-enoylglycerol in the cytosol_0. CDP-diacylglycerol synthetase (n-C18:1) (EC 2.7.7.41), encoded by HMPREF0010_00350.
- ATP + 1,2-Diacyl-sn-glycerol dioctadec-11-enoyl <=> ADP + 1,2-dioctadec-11-enoyl-sn-glycerol 3-phosphate in the cytosol_0. diacylglycerol kinase (n-C18:1) (EC 2.7.1.107), encoded by HMPREF0010_03762.
- Glycerol-3-phosphate + CDP-1,2-dioctadecanoylglycerol <=> CMP + Phosphatidylglycerophosphate dioctadecanoyl in the cytosol_0. Phosphatidylglycerol synthase (n-C18:0) (EC 2.7.8.5), encoded by HMPREF0010_01923.
- H2O + Phosphatidylglycerophosphate dioctadecanoyl => Phosphate + H+ + Phosphatidylglycerol dioctadecanoyl in the cytosol_0. phosphatidylglycerol phosphate phosphatase (n-C18:0) (EC 3.1.3.27), encoded by HMPREF0010_03441.
- Glycerol-3-phosphate + Myristoyl-ACP => ACP + 1-tetradecanoyl-sn-glycerol 3-phosphate in the cytosol_0. glycerol-3-phosphate acyltransferase (C14:0) (EC 2.3.1.15), encoded by HMPREF0010_02616.
- H2O + 1-tetradecanoyl-sn-glycerol 3-phosphate <=> H+ + Glycerol-3-phosphate + Myristic acid in the cytosol_0. Lysophospholipase L1 (2-acylglycerophosphotidate, n-C14:0) (periplasm) (EC 3.1.1.5), encoded by HMPREF0010_00301 or HMPREF0010_00020 or HMPREF0010_00241 or HMPREF0010_02333.
- Glycerol-3-phosphate + Ubiquinone-8 => Glycerone-phosphate + Ubiquinol-8 in the cytosol_0. glycerol-3-phosphate dehydrogenase (ubiquinone-8) (EC 1.1.5.3, 1.1.99.5), encoded by HMPREF0010_02063.
- Glycerol-3-phosphate + CDP-1,2-didodecanoylglycerol <=> CMP + Phosphatidylglycerophosphate didodecanoyl in the cytosol_0. Phosphatidylglycerol synthase (n-C12:0) (EC 2.7.8.5), encoded by HMPREF0010_01923.
- H2O + Phosphatidylglycerophosphate didodecanoyl => Phosphate + H+ + Phosphatidylglycerol didodecanoyl in the cytosol_0. phosphatidylglycerol phosphate phosphatase (n-C14:0) (EC 3.1.3.27), encoded by HMPREF0010_03441.
- H2O + 1-dodecanoyl-sn-glycerol 3-phosphate <=> H+ + Glycerol-3-phosphate + ddca in the cytosol_0. Lysophospholipase L1 (2-acylglycerophosphotidate, n-C12:0) (periplasm) (EC 3.1.1.5), encoded by HMPREF0010_00301 or HMPREF0010_00020 or HMPREF0010_00241 or HMPREF0010_02333.
- Glycerol-3-phosphate + Tetradecenoyl-ACP => ACP + 1-tetradec-7-enoyl-sn-glycerol 3-phosphate in the cytosol_0. glycerol-3-phosphate acyltransferase (C14:1) (EC 2.3.1.15), encoded by HMPREF0010_02616.
- Tetradecenoyl-ACP + 1-tetradec-7-enoyl-sn-glycerol 3-phosphate => ACP + 1,2-ditetradec-7-enoyl-sn-glycerol 3-phosphate in the cytosol_0. 1-tetradec-7-enoyl-sn-glycerol 3-phosphate O-acyltransferase (n-C14:1) (EC 2.3.1.51), encoded by HMPREF0010_03707.
- CTP + 1,2-ditetradec-7-enoyl-sn-glycerol 3-phosphate <=> PPi + CDP-1,2-ditetradec-7-enoylglycerol in the cytosol_0. CDP-diacylglycerol synthetase (n-C14:1) (EC 2.7.7.41), encoded by HMPREF0010_00350.
- ATP + 1,2-Diacyl-sn-glycerol ditetradec-7-enoyl <=> ADP + 1,2-ditetradec-7-enoyl-sn-glycerol 3-phosphate in the cytosol_0. diacylglycerol kinase (n-C14:1) (EC 2.7.1.107), encoded by HMPREF0010_03762.
- H2O + 1-tetradec-7-enoyl-sn-glycerol 3-phosphate => H+ + Glycerol-3-phosphate + tetradecenoate in the cytosol_0. Lysophospholipase L1 (2-acylglycerophosphotidate, n-C14:1) (periplasm) (EC 3.1.1.5), encoded by HMPREF0010_00301 or HMPREF0010_00020 or HMPREF0010_00241 or HMPREF0010_02333.
- Glycerol-3-phosphate + Dodecanoyl-ACP => ACP + 1-dodecanoyl-sn-glycerol 3-phosphate in the cytosol_0. glycerol-3-phosphate acyltransferase (C12:0) (EC 2.3.1.15), encoded by HMPREF0010_02616.
- Dodecanoyl-ACP + 1-dodecanoyl-sn-glycerol 3-phosphate => ACP + 1,2-didodecanoyl-sn-glycerol 3-phosphate in the cytosol_0. 1-tetradecanoyl-sn-glycerol 3-phosphate O-acyltransferase (n-C12:0) (EC 2.3.1.51), encoded by HMPREF0010_03707.
- ATP + 1,2-Diacyl-sn-glycerol didodecanoyl <=> ADP + 1,2-didodecanoyl-sn-glycerol 3-phosphate in the cytosol_0. diacylglycerol kinase (n-C12:0) (EC 2.7.1.107), encoded by HMPREF0010_03762.
- CTP + 1,2-didodecanoyl-sn-glycerol 3-phosphate <=> PPi + CDP-1,2-didodecanoylglycerol in the cytosol_0. CDP-diacylglycerol synthetase (n-C12:0) (EC 2.7.7.41), encoded by HMPREF0010_00350.
- Glycerol-3-phosphate + CDP-1,2-dihexadec-9-enoylglycerol <=> CMP + Phosphatidylglycerophosphate dihexadec-9-enoyl in the cytosol_0. Phosphatidylglycerol synthase (n-C16:1) (EC 2.7.8.5), encoded by HMPREF0010_01923.
- H2O + Phosphatidylglycerophosphate dihexadec-9-enoyl => Phosphate + H+ + Phosphatidylglycerol dihexadec-9-enoyl in the cytosol_0. phosphatidylglycerol phosphate phosphatase (n-C16:1) (EC 3.1.3.27), encoded by HMPREF0010_03441.
- Glycerol-3-phosphate + Palmitoyl-CoA => CoA + 1-hexadecanoyl-sn-glycerol 3-phosphate in the cytosol_0. palmitoyl-glycerol-3-phosphate O-acyltransferase (EC 2.3.1.15), encoded by HMPREF0010_02616.
- Palmitoyl-ACP + 1-hexadecanoyl-sn-glycerol 3-phosphate => ACP + 1,2-dihexadecanoyl-sn-glycerol 3-phosphate in the cytosol_0. 1-hexadecanoyl-sn-glycerol 3-phosphate O-acyltransferase (n-C16:0) (EC 2.3.1.51), encoded by HMPREF0010_03707.
- Glycerol-3-phosphate + 2-Demethylmenaquinone 8 => Glycerone-phosphate + 2-Demethylmenaquinol 8 in the cytosol_0. glycerol-3-phosphate dehydrogenase (demethylmenaquinone-8) (EC 1.1.5.3, 1.1.99.5), encoded by HMPREF0010_02063.
- S-Adenosyl-L-methionine + 2-Demethylmenaquinol 8 => S-Adenosyl-homocysteine + H+ + Menaquinol 8 in the cytosol_0. S-adenosylmethione:2-demthylmenaquinole methyltransferase (menaquinone 8) (EC 2.1.1.163), encoded by HMPREF0010_01887.
- Fumarate + 2-Demethylmenaquinol 8 => Succinate + 2-Demethylmenaquinone 8 in the cytosol_0. fumarate reductase (EC 1.3.99.1), encoded by HMPREF0010_02907 and HMPREF0010_02908 and HMPREF0010_02909 and HMPREF0010_02910.
- NADH + H+ + 2-Demethylmenaquinone 8 => NAD + 2-Demethylmenaquinol 8 in the cytosol_0. NADH dehydrogenase (demethylmenaquinone-8 & 0 protons) (EC 1.6.5.2, 1.6.5.3), encoded by HMPREF0010_00501 or HMPREF0010_02221.
- NADPH + H+ + 2-Demethylmenaquinone 8 => NADP + 2-Demethylmenaquinol 8 in the cytosol_0. NADPH Quinone Reductase (2-Demethylmenaquinone-8) (EC 1.6.5.2, 1.6.99.6), encoded by HMPREF0010_02560.
- Glycerol-3-phosphate + Hexadecenoyl-ACP => ACP + 1-hexadec-9-enoyl-sn-glycerol 3-phosphate in the cytosol_0. glycerol-3-phosphate acyltransferase (C16:1) (EC 2.3.1.15), encoded by HMPREF0010_02616.
- Hexadecenoyl-ACP + 1-hexadec-9-enoyl-sn-glycerol 3-phosphate => ACP + 1,2-dihexadec-9-enoyl-sn-glycerol 3-phosphate in the cytosol_0. 1-hexadec-7-enoyl-sn-glycerol 3-phosphate O-acyltransferase (n-C16:1) (EC 2.3.1.51), encoded by HMPREF0010_03707.
- ATP + 1,2-Diacyl-sn-glycerol dihexadec-9-enoyl <=> ADP + 1,2-dihexadec-9-enoyl-sn-glycerol 3-phosphate in the cytosol_0. diacylglycerol kinase (n-C16:1) (EC 2.7.1.107), encoded by HMPREF0010_03762.
- CTP + 1,2-dihexadec-9-enoyl-sn-glycerol 3-phosphate <=> PPi + CDP-1,2-dihexadec-9-enoylglycerol in the cytosol_0. CDP-diacylglycerol synthetase (n-C16:1) (EC 2.7.7.41), encoded by HMPREF0010_00350.
- H2O + Glycerol-3-phosphate => Phosphate + H+ + Glycerol in the cytosol_0. glycerol-3-phosphatase (EC 3.1.3.21), encoded by HMPREF0010_01208.
- Glycerol-3-phosphate + CDP-diacylglycerol <=> CMP + Phosphatidylglycerophosphate in the cytosol_0. CDP-diacylglycerol--glycerol-3-phosphate 3-phosphatidyltransferase (EC 2.7.8.5), encoded by HMPREF0010_01923.
- H2O + 1-Acyl-sn-glycero-3-phosphoglycerol tetradec-7-enoyl <=> H+ + Glycerophosphoglycerol + tetradecenoate in the cytosol_0. Lysophospholipase L1 (2-acylglycerophosphoglycerol, n-C14:1) (periplasm) (EC 3.1.1.5), encoded by HMPREF0010_00301 or HMPREF0010_00020 or HMPREF0010_00241 or HMPREF0010_02333.
- H2O + 2-Acyl-sn-glycero-3-phosphoglycerol octadec-11-enoyl <=> H+ + Glycerophosphoglycerol + octadecenoate in the cytosol_0. Lysophospholipase L2 (2-acylglycerophosphoglycerol, n-C18:1) (EC 3.1.1.5), encoded by HMPREF0010_00301 or HMPREF0010_00020 or HMPREF0010_00241 or HMPREF0010_02333.
- H2O + 1-Acyl-sn-glycero-3-phosphoglycerol hexadec-9-enoyl <=> H+ + Glycerophosphoglycerol + hexadecenoate in the cytosol_0. Lysophospholipase L1 (2-acylglycerophosphoglycerol, n-C16:1) (periplasm) (EC 3.1.1.5), encoded by HMPREF0010_00301 or HMPREF0010_00020 or HMPREF0010_00241 or HMPREF0010_02333.
- H2O + 1-Acyl-sn-glycero-3-phosphoglycerol octadec-11-enoyl <=> H+ + Glycerophosphoglycerol + octadecenoate in the cytosol_0. Lysophospholipase L1 (2-acylglycerophosphoglycerol, n-C18:1) (periplasm) (EC 3.1.1.5), encoded by HMPREF0010_00301 or HMPREF0010_00020 or HMPREF0010_00241 or HMPREF0010_02333.
- H2O + Glycerophosphoglycerol => Glycerol-3-phosphate + Glycerol in the cytosol_0. Glycerophosphodiester phosphodiesterase (Glycerophosphoglycerol) (EC 3.1.4.46), encoded by HMPREF0010_02032 or HMPREF0010_02745 or HMPREF0010_02070.
- H2O + 1-Acyl-sn-glycero-3-phosphoglycerol dodecanoyl <=> H+ + ddca + Glycerophosphoglycerol in the cytosol_0. Lysophospholipase L1 (2-acylglycerophosphoglycerol, n-C12:0) (periplasm) (EC 3.1.1.5), encoded by HMPREF0010_00301 or HMPREF0010_00020 or HMPREF0010_00241 or HMPREF0010_02333.
- H2O + 1-Acyl-sn-glycero-3-phosphoethanolamine dodecanoyl <=> H+ + Glycerophosphoethanolamine + ddca in the cytosol_0. Lysophospholipase L1 (2-acylglycerophosphoethanolamine, n-C12:0) (periplasm) (EC 3.1.1.5), encoded by HMPREF0010_00301 or HMPREF0010_00020 or HMPREF0010_00241 or HMPREF0010_02333.
- H2O + 2-Acyl-sn-glycero-3-phosphoethanolamine dodecanoyl <=> H+ + Glycerophosphoethanolamine + ddca in the cytosol_0. Lysophospholipase L2 (2-acylglycerophosphoethanolamine, n-C12:0) (EC 3.1.1.5), encoded by HMPREF0010_00301 or HMPREF0010_00020 or HMPREF0010_00241 or HMPREF0010_02333.
- H2O + 2-Acyl-sn-glycero-3-phosphoethanolamine hexadec-9-enoyl <=> H+ + Glycerophosphoethanolamine + hexadecenoate in the cytosol_0. Lysophospholipase L2 (2-acylglycerophosphoethanolamine, n-C16:1) (EC 3.1.1.5), encoded by HMPREF0010_00301 or HMPREF0010_00020 or HMPREF0010_00241 or HMPREF0010_02333.
- H2O + 1-Acyl-sn-glycero-3-phosphoethanolamine tetradec-7-enoyl <=> H+ + Glycerophosphoethanolamine + tetradecenoate in the cytosol_0. Lysophospholipase L1 (2-acylglycerophosphoethanolamine, n-C14:1) (periplasm) (EC 3.1.1.5), encoded by HMPREF0010_00301 or HMPREF0010_00020 or HMPREF0010_00241 or HMPREF0010_02333.
- H2O + 1-Acyl-sn-glycero-3-phosphoethanolamine tetradecanoyl <=> H+ + Glycerophosphoethanolamine + Myristic acid in the cytosol_0. Lysophospholipase L1 (2-acylglycerophosphoethanolamine, n-C14:0) (periplasm) (EC 3.1.1.5), encoded by HMPREF0010_00301 or HMPREF0010_00020 or HMPREF0010_00241 or HMPREF0010_02333.
- H2O + 2-Acyl-sn-glycero-3-phosphoethanolamine tetradecanoyl <=> H+ + Glycerophosphoethanolamine + Myristic acid in the cytosol_0. Lysophospholipase L2 (2-acylglycerophosphoethanolamine, n-C14:0) (EC 3.1.1.5), encoded by HMPREF0010_00301 or HMPREF0010_00020 or HMPREF0010_00241 or HMPREF0010_02333.
- ATP + CoA + H+ + Myristic acid => PPi + AMP + Myristoyl-CoA in the cytosol_0. fatty-acid--CoA ligase (tetradecanoate) (EC 6.2.1.3), encoded by HMPREF0010_02019 or HMPREF0010_01005 or HMPREF0010_0275960.
- H2O + 1-Acyl-sn-glycero-3-phosphoglycerol tetradecanoyl <=> H+ + Glycerophosphoglycerol + Myristic acid in the cytosol_0. Lysophospholipase L1 (2-acylglycerophosphoglycerol, n-C14:0) (periplasm) (EC 3.1.1.5), encoded by HMPREF0010_00301 or HMPREF0010_00020 or HMPREF0010_00241 or HMPREF0010_02333.
- H2O + 2-Acyl-sn-glycero-3-phosphoglycerol dodecanoyl <=> H+ + ddca + Glycerophosphoglycerol in the cytosol_0. Lysophospholipase L2 (2-acylglycerophosphoglycerol, n-C12:0) (EC 3.1.1.5), encoded by HMPREF0010_00301 or HMPREF0010_00020 or HMPREF0010_00241 or HMPREF0010_02333.
- H2O + 2-Acyl-sn-glycero-3-phosphoglycerol hexadec-9-enoyl <=> H+ + Glycerophosphoglycerol + hexadecenoate in the cytosol_0. Lysophospholipase L2 (2-acylglycerophosphoglycerol, n-C16:1) (EC 3.1.1.5), encoded by HMPREF0010_00301 or HMPREF0010_00020 or HMPREF0010_00241 or HMPREF0010_02333.
- H2O + 2-Acyl-sn-glycero-3-phosphoglycerol tetradecanoyl <=> H+ + Glycerophosphoglycerol + Myristic acid in the cytosol_0. Lysophospholipase L2 (2-acylglycerophosphoglycerol, n-C14:0) (EC 3.1.1.5), encoded by HMPREF0010_00301 or HMPREF0010_00020 or HMPREF0010_00241 or HMPREF0010_02333.
- ATP + CoA + H+ + hexadecenoate => PPi + AMP + Hexadecenoyl-CoA in the cytosol_0. fatty-acid--CoA ligase (hexadecenoate), peroxisomal, encoded by HMPREF0010_02019 or HMPREF0010_01005 or HMPREF0010_0275960.
- H2O + Hexadecenoyl-CoA => CoA + H+ + hexadecenoate in the cytosol_0. fatty-acid-CoA thioesterase (hexadecenoate), encoded by HMPREF0010_02617.
- ATP + CoA + H+ + octadecenoate => PPi + AMP + Octadecenoyl-CoA in the cytosol_0. fatty-acid--CoA ligase (octadecenoate), encoded by HMPREF0010_02019 or HMPREF0010_01005 or HMPREF0010_0275960.
- H2O + Octadecenoyl-CoA => CoA + H+ + octadecenoate in the cytosol_0. fatty-acid-CoA thioesterase (octadecenoate), encoded by HMPREF0010_02617.
- Myristoyl-ACP + 1-tetradecanoyl-sn-glycerol 3-phosphate => ACP + 1,2-ditetradecanoyl-sn-glycerol 3-phosphate in the cytosol_0. 1-tetradecanoyl-sn-glycerol 3-phosphate O-acyltransferase (n-C14:0) (EC 2.3.1.51), encoded by HMPREF0010_03707.
- ATP + CoA + H+ + Palmitate => PPi + AMP + Palmitoyl-CoA in the cytosol_0. Palmitate:CoA ligase (AMP-forming) (EC 6.2.1.3), encoded by HMPREF0010_02019 or HMPREF0010_01005 or HMPREF0010_0275960.
- H2O + Palmitoyl-CoA => CoA + H+ + Palmitate in the cytosol_0. fatty-acid-CoA thioesterase (hexadecanoate) (EC 3.1.2.2, 3.1.2.22), encoded by HMPREF0010_02617.
- 0.013 Myristoyl-ACP + 0.185 Dodecanoyl-ACP + 0.058 Decanoyl-ACP + 1.082 hexadecanoyl-acp + 1.443 Octadecenoyl-ACP + 0.032 Stearoyl-[acyl-carrier protein] + 0.74 Hexadecenoyl-ACP + 0.067 heptadecanoyl-ACP (n-C17:0ACP) + 0.06 heptadecenoyl ACP (C17:1ACP) + 0.012 pentadecanoyl-ACP (n-C15:0ACP) + 0.157 2-hydroxydodecanoyl-[acyl-carrier protein] => Lipid in the cytosol_0. Lipid Biosynthesis, no gene assigned.
- 0.5 O2 + Dodecanoyl-ACP <=> 2-hydroxydodecanoyl-[acyl-carrier protein] in the cytosol_0. Terminal alkane-1-monooxygenase(C12:0), encoded by HMPREF0010_00740.
- NADP + Pantoate <=> NADPH + H+ + 2-Dehydropantoate in the cytosol_0. Pantoate NADP 2 oxidoreductase (EC 1.1.1.169), encoded by HMPREF0010_01705.
- GTP + L-Aspartate + IMP => Phosphate + GDP + 2 H+ + Adenylosuccinate in the cytosol_0. IMP:L-aspartate ligase (GDP-forming) (EC 6.3.4.4), encoded by HMPREF0010_03143.
- H2O + IMP => Phosphate + H+ + Inosine in the cytosol_0. Inosine 5'-monophosphate phosphohydrolase (EC 3.1.3.5, 3.1.3.99), encoded by HMPREF0010_00617.
- O2 + 2-Octaprenyl-6-methoxyphenol => H2O + 2-Octaprenyl-6-methoxy-1,4-benzoquinone in the cytosol_0. 2-octaprenyl-6-methoxyphenol hydroxylase, encoded by HMPREF0010_02947.
- S-Adenosyl-L-methionine + S + Dethiobiotin => L-Methionine + H+ + BIOT + 5'-Deoxyadenosine in the cytosol_0. Biotin synthase (EC 2.8.1.6), encoded by HMPREF0010_00851.
- H2O + 5'-Deoxyadenosine => Adenine + 5'-deoxyribose in the cytosol_0. 5'-deoxyadenosine nuclosidase, encoded by HMPREF0010_01284.
- S-Adenosyl-L-methionine + Tetrahydropteroyltri-L-glutamate => S-Adenosyl-homocysteine + H+ + 5-Methyltetrahydropteroyltri-L-glutamate in the cytosol_0. Methyltransferase (EC 2.1.1.-), encoded by HMPREF0010_01234.
- S-Adenosyl-L-methionine + 8-Amino-7-oxononanoate <=> 7-8-Diaminononanoate + S-Adenosyl-4-methylthio-2-oxobutanoate in the cytosol_0. S-Adenosyl-L-methionine:8-amino-7-oxononanoate aminotransferase (EC 2.6.1.62), encoded by HMPREF0010_01308.
- ATP + CO2 + 7-8-Diaminononanoate => ADP + Phosphate + 3 H+ + Dethiobiotin in the cytosol_0. 7,8-Diaminononanoate:carbon-dioxide cyclo-ligase (EC 6.3.3.3), encoded by HMPREF0010_01311.
- S-Adenosyl-L-methionine + 2-Octaprenyl-6-methoxy-1,4-benzoquinol => S-Adenosyl-homocysteine + H+ + 2-Octaprenyl3-methyl-6-methoxy- 1,4-benzoquinol in the cytosol_0. 2-Octaprenyl-6-methoxy-benzoquinol methylase (EC 2.1.1.201), encoded by HMPREF0010_01887.
- S-Adenosyl-L-methionine + H+ + 2dmmq7 => S-Adenosyl-homocysteine + mql7 in the cytosol_0. s-adenosylmethione:2-demethylmenaquinol methyltransferase (EC 2.1.1.163), encoded by HMPREF0010_01887.
- ATP + CoA + H+ + Acetoacetate => PPi + AMP + Acetoacetyl-CoA in the cytosol_0. Acetoacetate:CoA ligase (AMP-forming) (EC 6.2.1.16), encoded by HMPREF0010_01005 or HMPREF0010_0275960 or ((HMPREF0010_02019 or HMPREF0010_01005 or HMPREF0010_0275960) and Unknown48).
- UDP-3-O-(beta-hydroxymyristoyl)-D-glucosamine + HMA => H+ + UDP-2,3-bis(3-hydroxytetradecanoyl)glucosamine + ACP in the cytosol_0. UDP-3-O-(3-hydroxymyristoyl)glucosamine acyltransferase (EC 2.3.1.191), encoded by HMPREF0010_00355.
- UDP-2,3-bis(3-hydroxytetradecanoyl)glucosamine + Lipid X <=> UDP + Lipid A disaccharide in the cytosol_0. UDP-2,3-bis(3-hydroxytetradecanoyl)-beta-D-glucosamine:2,3-bis-(3- (EC 2.4.1.182), encoded by HMPREF0010_00708.
- ATP + Lipid A disaccharide <=> ADP + Lipid IV(A) in the cytosol_0. ATP:2,3,2',3'-tetrakis(3-hydroxytetradecanoyl)-D-glucosaminyl-beta- (EC 2.7.1.130), encoded by HMPREF0010_00802.
- H2O + UDP-2,3-bis(3-hydroxytetradecanoyl)glucosamine => UMP + Lipid X in the cytosol_0. UDP-2,3-bis(3-hydroxytetradecanoyl)glucosamine diphosphatase (EC 3.6.1.54), encoded by HMPREF0010_00232.
- UDP-N-acetylglucosamine <=> UDP-N-acetyl-D-galactosamine in the cytosol_0. UDP-N-acetyl-D-glucosamine 4-epimerase (EC 5.1.3.2, 5.1.3.7), encoded by HMPREF0010_00333 or HMPREF0010_03272.
- H2O + UDP-N-acetylglucosamine => UDP + N-Acetyl-D-mannosamine in the cytosol_0. UDP-N-acetyl-D-glucosamine 2-epimerase (EC 3.2.1.183, 5.1.3.14), encoded by HMPREF0010_02213.
- UDP-N-acetylglucosamine <=> UDP-N-acetyl-D-mannosamine in the cytosol_0. UDP-N-acetyl-D-glucosamine 2-epimerase (EC 5.1.3.14), encoded by HMPREF0010_02213.
- H2O + 2 NAD + UDP-N-acetyl-D-mannosamine => 2 NADH + 3 H+ + UDP-N-acetyl-D-mannosaminouronate in the cytosol_0. UDP-N-acetyl-D-mannosamine oxidoreductase (EC 1.1.1.-, 1.1.1.336), encoded by HMPREF0010_03287.
- ATP + CoA + Propionate <=> ADP + Phosphate + Propionyl-CoA in the cytosol_0. Propanoate:CoA ligase (ADP-forming) (EC 6.2.1.13), encoded by Unknown35 and HMPREF0010_03525.
- NAD + CoA + 3-Oxo-2-methylpropanoate <=> NADH + CO2 + Propionyl-CoA in the cytosol_0. 2-Methyl-3-oxopropanoate:NAD+ oxidoreductase (CoA-propanoylating) (EC 1.2.1.27), encoded by HMPREF0010_00091 or HMPREF0010_033411.
- Phosphate + H+ + Propionyl-CoA <=> CoA + Propionyl phosphate in the cytosol_0. acetyl-CoA:phosphate acetyltransferase (EC 2.3.1.-, 2.3.1.222, 2.3.1.8), encoded by HMPREF0010_01746.
- ATP + H+ + Propionate <=> ADP + Propionyl phosphate in the cytosol_0. ATP:acetate phosphotransferase (EC 2.7.2.1, 2.7.2.15), encoded by HMPREF0010_01745.